A drug

Properties
Formula: C5H11Cl2N. HCl
Exact mass: 191.0035
Mol weight: 192.51

Efficacy
Antineoplastic, Alkylating agent

Diseases
Mycosis fungoides-type cutaneous T-cell lymphoma

Targets
DNA

Class
Antineoplastic
DG01677  Alkylating agent
DG01678  Nitrogen mustard analog

The drug described above: Mechlorethamine hydrochloride (USP)
KEGG drug D04872
Also called: Chlormethine hydrochloride; Mustargen (TN); Valchlor (TN)

Classification
Anatomical Therapeutic Chemical (ATC) classification > L ANTINEOPLASTIC AND IMMUNOMODULATING AGENTS > L01 ANTINEOPLASTIC AGENTS > L01A ALKYLATING AGENTS > L01AA Nitrogen mustard analogues > L01AA05 Chlormethine
USP drug classification > Antineoplastics > Alkylating Agents > Nitrogen Mustards > Mechlorethamine
USP drug classification > Dermatological Agents > Dermatological Agents, Other > Dermatological Agents, Miscellaneous > Mechlorethamine
Drug groups > Antineoplastic > DG01677  Alkylating agent > DG01678  Nitrogen mustard analog > DG00677  Chlormethine

Comment
Mechlorethamine is called Chlormethine in INN.
Nitrogen mustard
ATC code: L01AA05
Chemical structure group: DG00677
Product (DG00677): D04872<US>

Cross-references
CAS: 55-86-7
PubChem: 47206643
ChEBI: 55368
LigandBox: D04872
J-GLOBAL: J231.254I
